Regulon: RbkR regulon
Species: Thermoproteus neutrophilus V24Sta
Database: RegPrecise 3
Biological process: Riboflavin biosynthesis
Effector: Flavin mononucleotide
Regulator family: [Other]
Regulator locus tag: Tneu_1345
Regulog: RbkR - Thermoproteales
Regulator type: Transcription factor
Size: 4 genes in 3 operons
Method: comparative genomics reconstruction; positions are relative to the first gene's start codon

Regulated operons:
Operon arfB
  Sites: TGTAAACCTTAGTAGATA at -84 (score 4.3); TGTAAACTTCTGTTTACA at -51 (score 6.1)
  arfB (Tneu_1744): Formamide hydrolase
Operon ribB
  Site: TGTAAACAATAGTTTACA at -32 (score 6.4)
  ribB (Tneu_1741): 3,4-dihydroxy-2-butanone 4-phosphate synthase
Operon arfA-arfC
  Sites: TGTAAACAGAAGTTTACA at -56 (score 6.1); TATCTACTAAGGTTTACA at -23 (score 4.3)
  arfA (Tneu_1743): GTP cyclohydrolase III (EC 3.5.4.29)
  arfC (Tneu_1742): 2,5-diamino-6-ribosylamino-4(3H)-pyrimidinone 5'-phosphate reductase
